A KEGG ortholog group

## Diseases
* Nemaline myopathy (H00698)

## Functional classification
* KEGG Orthology (KO) > Brite Hierarchies > Protein families: genetic information processing > Ubiquitin system
* Ubiquitin system > Ubiquitin ligases (E3) > Multi subunit type E3 > Cul3 complex > Adoptor and target recognizing subunit (BTB)

The ortholog described above: kelch repeat and BTB domain-containing protein 5/10
KEGG ortholog K10473
Symbol: KBTBD5_10

## Genes in model organisms
* Homo sapiens (human): KLHL41, KLHL40
* Mus musculus (house mouse): Klhl41, Klhl40
* Rattus norvegicus (rat): Klhl41, Klhl40
* Danio rerio (zebrafish): klhl41a, klhl41b, klhl40a, klhl40b

## References
* Gray CH et al. Novel beta-propeller of the BTB-Kelch protein Krp1 provides a binding site for Lasp-1 that is necessary for pseudopodial extension. J Biol Chem 284:30498-507 (2009) doi:10.1074/jbc.M109.023259
* Ravenscroft G et al. Mutations in KLHL40 are a frequent cause of severe autosomal-recessive nemaline myopathy. Am J Hum Genet 93:6-18 (2013) doi:10.1016/j.ajhg.2013.05.004
